Organism: Rattus norvegicus
Source: CORUM 5.0

Subunits:
- Msx2
- Myocd
- Srf

Complex: Srf-Myocd-Msx2 complex